MNXR147920: Nucleotide:nucleoside 5'-phosphotransferase

Reaction: a 2'-deoxyribonucleoside 5'-phosphate (MNXM6057) + Nucleoside (MNXM730848) = 2-Deoxy-D-ribosyl-base (MNXM734514) + Nucleoside 5'-phosphate (MNXM737913)
Not balanced or not checked.
Compounds:
- a 2'-deoxyribonucleoside 5'-phosphate (MNXM6057; chebi:65317), C5H8O6P*, charge -2, SMILES [*][C@H]1C[C@H](O)[C@@H](COP(=O)([O-])[O-])O1
- Nucleoside (MNXM730848; seedM:cpd00595), C5H9O4*, charge 0, SMILES [*][C@@H]1O[C@H](CO)[C@@H](O)[C@H]1O
- 2-Deoxy-D-ribosyl-base (MNXM734514; seedM:cpd02055)
- Nucleoside 5'-phosphate (MNXM737913; seedM:cpd00821), C5H8O7P*, charge -2, SMILES [*][C@@H]1O[C@H](COP(=O)([O-])[O-])[C@@H](O)[C@H]1O

The same reaction in each source database:
- ModelSEED rxn14373 (Nucleotide:nucleoside 5'-phosphotransferase): Nucleoside 5'-phosphate + 2-Deoxy-D-ribosyl-base = Deoxynucleoside 5'-phosphate + Nucleoside
